NAD-Linked Metabolism and Intervention in Short Telomere Syndromes and Murine Models of Telomere Dysfunction
NAD-Linked Metabolism and Intervention in Short Telomere Syndromes and Murine Models of Telomere Dysfunction. Amanda J Stock, et al. Front Aging. 2021;2:785171. PMC9261345, F1

Telomere dysfunction-induced DNA damage response and NAD metabolism in telomeropathies. Telomere dysfunction via loss of telomere repeats or loss of protection by telomeric shelterin proteins elicits DDR, driving cellular senescence or apoptosis. Short telomeres and DDR also evoke NAD metabolome dysregulation, via CD38 hyperactivation, which excessively consumes NAD and reduces the available NAD to PARPs and SIRTs. As a result, the functions of PARylation and SIRT1 activities in telomere and mitochondrial maintenance are limited. Consequently, mitochondrial impairment-induced ROS and defective PARP-related DNA repair may accelerate telomere damage and aggravate cellular senescence or apoptosis. Top right: an overview of the NAD salvage pathway. The NAD consuming enzymes, PARPs, SIRTs, and NADases consume NAD and generate NAM. The NAD biosynthesizing enzyme nicotinamide/nicotinic acid mononucleotide adenylyltransferase (NMNAT) recycles NAM into NMN, followed by conversion of NMN to NAD by nicotinamide mononucleotide (NAMPT). The NAD precursor, NR is converted to NMN by NRKs nicotinamide riboside kinases.

Possible Homo sapiens genes, matched automatically to the figure's text: ATM, ATR, NAMPT, CD38, SIRT1, SARM1
Possible Mus musculus genes, matched automatically to the figure's text: Atm, Atr, Nampt, nr, Cd38, Sirt1, Sarm1
